Pathway figure: Simplified flavonoid biosynthetic pathway
Paper: Identification of candidate flavonoid pathway genes using transcriptome correlation network analysis in ripe strawberry (Fragaria × ananassa) fruits. Jeremy Pillet, et al. J Exp Bot. 2015 Aug;66(15):4455-4467. PMC4507756, F1

Caption: Simplified flavonoid biosynthetic pathway. PAL, Phenylalanine ammonia lyase; C4H, cinnamate-4-hydroxylase; 4CL, 4-coumaroyl:CoA-ligase; CHS, Chalcone synthase; CHI, Chalcone isomerase; F3H, Flavanone 3 hydrolase; F3’H, Flavanone 3’ hydrolase; FLS, Flavonol synthase; DFR, Dihydroflavanol reductase; LAR, Leucoanthocyanidin reductase; ANR, Anthocyanidin reductase; ANS, Anthocyanidin synthase; UFGT, UDP-Glucose flavonoid glycosyl transferase.
